Caption: Potential targets for immunosuppressive drugs. Three distinct signals are required for the activation and differentiation of alloreactive T-cells into proliferating effector T-cells. In addition to antigen recognition, full T-cell activation requires a costimulatory signal (signal 2) provided by the antigen-presenting cell (APC). The activation of signal 1 and 2 initiates a cascade of downstream signaling pathways and the induction of transcription factors, leading to the expression of new surface molecules such as inducible costimulatory molecules and cytokine receptors. Interleukin-2 (IL-2) and other cytokines can then deliver growth and proliferation signals (signal 3) via the phophoinositide-3-kinase (PI3K) and the mammalian target-of-rapamycin (mTOR) pathways, initiating the cell cycle. Whereas calcineurin inhibitors (cyclosporine and tacrolimus) inhibit the calcium-calcineurin pathway and alloantigen-dependent T-cell activation, anti-proliferative agents (azathioprine, mycophenolic acid [MPA], mTOR-inhibitors) inhibit lymphocyte proliferation. MPA selectively blocks an important step in the de novo synthesis of purine by inhibiting inosine monophosphate dehydrogenase (IMPDH), an essential pathway for lymphocyte division.Abbreviation: NFAT, nuclear factor of activated T cells.
Paper: Mycophenolic acid formulations in adult renal transplantation – update on efficacy and tolerability. Déla Golshayan, et al. Ther Clin Risk Manag. 2009;5:341-351. PMC2690976, F1
Pathway figure: Targets for immunosuppressive drugs
